EC 3.1.3.38: 3-phosphoglycerate phosphatase (BRENDA)
Reaction: D-glycerate 3-phosphate + H2O = D-glycerate + phosphate
Class: Hydrolases > Acting on ester bonds > Phosphoric-monoester hydrolases
Synonyms: D-3-phosphoglycerate phosphatase, 3-PGA phosphatase, phosphatase, 3-phosphoglycerate
BRENDA pathways: degradation of aromatic, nitrogen containing compounds; serine metabolism
KEGG pathways: Aminobenzoate degradation; Biosynthesis of secondary metabolites; Glycine, serine and threonine metabolism; Microbial metabolism in diverse environments; Starch and sucrose metabolism
MetaCyc pathways: L-serine biosynthesis II; gluconeogenesis III

Protein:
- Pisum sativum, Spinacia oleracea, Artemisia vestita, Artemisia vulgaris, Eleusine coracana, Paspalum miliaceum, Dendrophthoe falcata, Saccharum sp., Acer rubrum, Agrostis capillaris, Amaranthus hybridus, Ankistrodesmus braunii, Atriplex rosea, Beta vulgaris, Bryophyllum sp., Chlamydomonas reinhardtii, Cynodon dactylon, Digitaria sanguinalis, Elodea densa, Glycine max, Gossypium hirsutum, Helianthus annuus, Hylotelephium spectabile, Kalanchoe vulcan, Marchantia sp., Medicago sativa, Nicotiana tabacum, Picea rubens, Poa pratensis, Populus deltoides, Quercus alba, Sagittaria sp., Scenedesmus sp., Solanum lycopersicum, Sorbus americana, Sorghum bicolor, Triticum aestivum, Ulmus americana, Zea mays [Walton 1986, Robinson 1982, Pandey 1980, Mulligan 1980, Kachru 1979, Randall 1975, Randall 1971a, Randall 1971b, Randall 1971c, Liu 1972]

Substrates and products:
- D-glycerate 3-phosphate + H2O -> D-glycerate + phosphate; Pisum sativum, Spinacia oleracea, Eleusine coracana, Paspalum miliaceum, Artemisia vulgaris, Artemisia vestita, Dendrophthoe falcata, Saccharum sp., Beta vulgaris, Chlamydomonas reinhardtii, Triticum aestivum, Zea mays, Nicotiana tabacum, Glycine max, Medicago sativa, Ankistrodesmus braunii, Solanum lycopersicum, Sorghum bicolor, Helianthus annuus, Gossypium hirsutum, Amaranthus hybridus, Digitaria sanguinalis, Ulmus americana, Poa pratensis, Atriplex rosea, Cynodon dactylon, Agrostis capillaris, Elodea densa, Sagittaria sp., Scenedesmus sp., Kalanchoe vulcan, Bryophyllum sp., Hylotelephium spectabile, Marchantia sp., Quercus alba, Acer rubrum, Sorbus americana, Populus deltoides, Picea rubens [Walton 1986, Robinson 1982, Pandey 1980, Mulligan 1980, Kachru 1979, Randall 1975, Randall 1971a, Randall 1971b, Randall 1971c, Liu 1972]
- dihydroxyacetone phosphate + H2O -> dihydroxyacetone + phosphate (24% of the activity with D-glycerate 3-phosphate); Saccharum sp. [Randall 1971a]
- dihydroxyacetone phosphate + H2O -> dihydroxyacetone + phosphate (51% of the activity with D-glycerate 3-phosphate); Spinacia oleracea [Mulligan 1980]
- fructose 1,6-diphosphate + H2O -> ? (66% of the activity with D-glycerate 3-phosphate); Spinacia oleracea [Randall 1971c]
- Glucose 6-phosphate + H2O -> Glucose + phosphate (40% of the activity with D-glycerate 3-phosphate); Spinacia oleracea [Randall 1971c]
- glycerate 2-phosphate + H2O -> glycerate + phosphate (15% of the activity with D-glycerate 3-phosphate); Spinacia oleracea [Randall 1971c]
- p-nitrophenyl phosphate + H2O -> p-nitrophenol + phosphate; Spinacia oleracea [Randall 1971c]
- p-nitrophenyl phosphate + H2O -> p-nitrophenol + phosphate (55% of the activity with D-glycerate 3-phosphate); Spinacia oleracea [Mulligan 1980]
- p-nitrophenyl phosphate + H2O -> p-nitrophenol + phosphate (66% of the activity with D-glycerate 3-phosphate); Saccharum sp. [Randall 1971a]
- phenophthalein diphosphate + H2O -> ? (48% of the activity with D-glycerate 3-phosphate); Saccharum sp. [Randall 1971a]
- phosphoenolpyruvate + H2O -> pyruvate + phosphate (20% of the activity with D-glycerate 3-phosphate); Spinacia oleracea [Mulligan 1980]
- phosphoenolpyruvate + H2O -> pyruvate + phosphate (64% of the activity with D-glycerate 3-phosphate); Saccharum sp. [Randall 1971a]
- phosphohydroxypyruvate + H2O -> ? (80% of the activity with D-glycerate 3-phosphate); Spinacia oleracea [Mulligan 1980]
- ribulose 1,5-bisphosphate + H2O -> ? (30% of the activity with D-glycerate 3-phosphate); Spinacia oleracea [Mulligan 1980]
- xylitol 1,5-bisphosphate + H2O -> ? (70% of the activity with D-glycerate 3-phosphate); Spinacia oleracea [Mulligan 1980]

Inhibitors (-):
- aminoacetate; Saccharum sp. [Randall 1971a]
- arsenate; Saccharum sp. [Randall 1971a]
- Borate; Saccharum sp. [Randall 1971a]
- Carbonate; Saccharum sp. [Randall 1971a]
- Cu2+; Saccharum sp. [Randall 1975, Randall 1971a]
- Dicarbonate; Saccharum sp. [Randall 1971a]
- Dihydroxytartrate; Saccharum sp. [Randall 1971a]
- F-; Saccharum sp. [Randall 1971a]
- Fe2+; Saccharum sp. [Randall 1971a]
- Fe3+; Saccharum sp. [Randall 1971a]
- glycidol phosphate; Saccharum sp. [Randall 1971a]
- Hg2+; Saccharum sp. [Randall 1975, Randall 1971a]
- p-chloromercuribenzoate; Saccharum sp. [Randall 1971a]
- Pb2+; Saccharum sp. [Randall 1975, Randall 1971a]
- Sn2+; Saccharum sp. [Randall 1971a]
- Sodium molybdate; Saccharum sp. [Randall 1971a]
- Tartrate; Saccharum sp. [Randall 1971a]
- Zn2+; Saccharum sp. [Randall 1975, Randall 1971a]

KM:
- 0.28 mM for D-glycerate 3-phosphate; Saccharum sp. [Randall 1975, Randall 1971a]
- 0.9 mM for D-glycerate 3-phosphate; Spinacia oleracea [Randall 1971c]
- 3 mM for D-glycerate 3-phosphate; Spinacia oleracea [Mulligan 1980]

Specific activity:
- 1 µmol/min/mg; Spinacia oleracea [Mulligan 1980]
- 10.8 µmol/min/mg; Spinacia oleracea [Randall 1971c]
- 740 µmol/min/mg; Saccharum sp. [Randall 1975, Randall 1971a]

Localisation:
- chloroplast starch grain; Spinacia oleracea [Randall 1971c]
- chloroplast stroma; Spinacia oleracea [Robinson 1982]
- cytoplasm; Saccharum sp. [Randall 1975]
- thylakoid; Spinacia oleracea [Mulligan 1980]

Source tissue:
- bundle sheath; Digitaria sanguinalis [Liu 1972]
- cotyledon; Pisum sativum [Walton 1986]
- leaf; Pisum sativum, Spinacia oleracea, Eleusine coracana, Paspalum miliaceum, Artemisia vulgaris, Artemisia vestita, Saccharum sp., Gossypium hirsutum, Digitaria sanguinalis [Walton 1986, Robinson 1982, Pandey 1980, Mulligan 1980, Randall 1975, Randall 1971a, Randall 1971b, Randall 1971c, Liu 1972]
- mesophyll; Spinacia oleracea, Digitaria sanguinalis [Liu 1972]
- root (apices); Pisum sativum [Walton 1986]
- seed (embryo); Dendrophthoe falcata [Kachru 1979]

Subunits:
- trimer (3 or 4 * 51000, SDS-PAGE, preparation contaminated with other protein); Saccharum sp. [Randall 1971a]

Molecular weight:
- 160000 Da (sucrose density gradient centrifugation); Saccharum sp. [Randall 1971a]
- 51000 Da (3 or 4 * 51000, SDS-PAGE, preparation contaminated with other protein); Saccharum sp. [Randall 1971a]

pH optimum:
- 3.8; Spinacia oleracea [Randall 1971c]
- 5.7-6.3; Saccharum sp. [Randall 1975]
- 5.9; Saccharum sp. [Randall 1971a]
- 6-7; Spinacia oleracea [Mulligan 1980]

Temperature optimum:
- 42 °C; Saccharum sp. [Randall 1971a]

pH stability:
- 4.5-7.5; Saccharum sp. [Randall 1975]
- 5-6.5; Saccharum sp. [Randall 1971a]
- 5.8-7; Spinacia oleracea [Randall 1971c]

Thermal stability:
- 50 °C (up to); Saccharum sp. [Randall 1971a]
- 55 °C (inactivation above); Dendrophthoe falcata [Kachru 1979]

Storage:
- -18°C, diluted solutions, 2 months; Saccharum sp. [Randall 1971a]
- -18°C, partially purified preparation; Spinacia oleracea [Randall 1971c]
- 4°C, sterile conditions; Saccharum sp. [Randall 1975]
- frozen, suspension of starch particles, indefinitely; Spinacia oleracea [Randall 1971c]

Purification:
- partial; Spinacia oleracea [Randall 1971c]

References:
[Walton 1986] Walton, N.J.; Woolhouse, H.W. Enzymes of serine and glycine metabolism in leaves and non-photosynthetic tissues of Pisum sativum L. (1986), Planta, 167, 119-128.
[Robinson 1982] Robinson, S.P. 3-Phosphoglycerate phosphatase activity in chloroplast preparation as a result of contamination by acid phosphatase (1982), Plant Physiol., 70, 645-648.
[Pandey 1980] Pandey, O.P.; Saxena, P.K.; Todaria, N.P.; Purohit, A.N. Activity of PEP carboxylase and some photorespiratory enzymes in C3 and C4 plants grown at two temperatures (1980), Plant Sci. Lett., 19, 121-127.
[Mulligan 1980] Mulligan, R.M.; Tolbert, N.E. Properties of a membrane-bound phosphatase from the thylakoids of spinach chloroplasts (1980), Plant Physiol., 66, 1169-1173.
[Kachru 1979] Kachru, D.N.; Krishnan, P.S. Chlorophyll and enzymes of photorespiration in Dendrophthoe falcata seeds (1979), Plant Sci. Lett., 16, 165-170.
[Randall 1975] Randall, D.D.; Tolbert, N.E. 3-Phosphoglycerate phosphatase (1975), Methods Enzymol., 42C, 405-409.
[Randall 1971a] Randall, D.D.; Tolbert, N.E. 3-Phosphoglycerate phosphatase in plants. I. Isolation and characterization from sugarcane leaves (1971), J. Biol. Chem., 246, 5510-5517.
[Randall 1971b] Randall, D.D.; Tolbert, N.E.; Gremel, D. 3-Phosphoglycerate phosphatase in plants. II. Distribution, physiological considerations, and comparison with P-glycolate phosphatase (1971), Plant Physiol., 48, 480-487.
[Randall 1971c] Randall, D.D.; Tolbert, N.E. 3-Phosphoglycerate phosphatase in plants. III. Activity associated with starch particles (1971), Plant Physiol., 48, 488-492.
[Liu 1972] Liu, A.Y. Glycolate metabolism in mesophyll cells and bundle sheath cells isolated from crabgrass, Digitaria sanguinalis (L.) Scop., leaves (1972), Arch. Biochem. Biophys., 149, 269-280.